beta-Oxidation, peroxisome, VLCFA
KEGG network element N00776, Homo sapiens
Type: Reference

Definition:
Very-long-chain-acyl-CoA(n) -- ACOX1/3 >> HSD17B4 >> (ACAA1,SCP2) -> Very-long-chain-acyl-CoA(n-2)

Steps:
1. Very-long-chain-acyl-CoA(n) (Very-long-chain acyl-CoA) is converted or moved to Very-long-chain-acyl-CoA(n-2) (Very-long-chain acyl-CoA) by ACOX1/3 (ACOX1, ACOX3), then HSD17B4, then (ACAA1,SCP2).

Metabolites:
Very-long-chain acyl-CoA (C20876)

Genes:
ACOX1; acyl-CoA oxidase 1 (GeneID 51)
ACOX3; acyl-CoA oxidase 3, pristanoyl (GeneID 8310)
HSD17B4; hydroxysteroid 17-beta dehydrogenase 4 (GeneID 3295)
ACAA1; acetyl-CoA acyltransferase 1 (GeneID 30)
SCP2; sterol carrier protein 2 (GeneID 6342)

Network maps:
beta-Oxidation in peroxisome (nt06021)

Pathways:
Biosynthesis of unsaturated fatty acids (hsa01040)
